7 reactions in ModelSEED biochemistry, ordered through shared intermediates.

1. ent-Copalyl-diphosphate diphosphate-lyase [ent-abieta-8(14),12-diene-forming] (rxn04177): Copalyl diphosphate => PPi + Neoabietadiene. EC 4.2.3.-, 4.2.3.32
2. RXN-8519.c (rxn24976): NADPH + O2 + H+ + Neoabietadiene => H2O + NADP + neoabietadienol. EC 1.14.13.-
3. RXN-8520.c (rxn24977): NADPH + O2 + H+ + neoabietadienol => H2O + NADP + neoabietadiene-diol. EC 1.14.13.-
4. RXN-8521.c (rxn24978): neoabietadiene-diol <=> H2O + neoabietadienal
5. RXN-8522.c (rxn24979): NADPH + O2 + neoabietadienal => H2O + NADP + Neoabietic acid. EC 1.14.13.-
6. (+)-Copalyl-diphosphate lyase (decyclizing) (rxn15607): Geranylgeranyl diphosphate => Copalyl diphosphate. EC 5.5.1.12
7. ent-copalyl-diphosphate diphosphate-lyase [ent-abieta-8(14),12-diene-forming] (rxn39684): Copalyl diphosphate => PPi + Neoabietadiene. EC 4.2.3.132

These steps belong to the MetaCyc pathway neoabietic acid biosynthesis.
Classes: Resin Acid Biosynthesis; Diterpenoid Biosynthesis; Terpenoid Biosynthesis; Secondary Metabolite Biosynthesis
Contained in: superpathway of diterpene resin acids biosynthesis